- Methanococcus vannielii (strain ATCC 35089 / DSM 1224 / JCM 13029 / OCM 148 / SB): gatB (A6UNT0; by sequence model); gatE (A6UPR3; by sequence model); gatD (A6UPR4; by sequence model)
- Methanopyrus kandleri (strain AV19 / DSM 6324 / JCM 9639 / NBRC 100938): gatD (Q8TV84; by sequence model); gatB (Q8TWS2; by sequence model); gatE (Q8TZ12; by sequence model)
- Methanoregula boonei (strain DSM 21154 / JCM 14090 / 6A8): gatB (A7I6L5; by sequence model)
- Methanosarcina acetivorans (strain ATCC 35395 / DSM 2834 / JCM 12185 / C2A): gatB (Q8THJ0; by sequence model); gatE (Q8TM08; by sequence model); gatD (Q8TR66; by sequence model)
- Methanosarcina barkeri (strain Fusaro / DSM 804): gatE (Q469Y2; by sequence model); gatB (Q46E34; by sequence model); gatD (Q46GJ6; by sequence model)
- Methanosarcina mazei (strain ATCC BAA-159 / DSM 3647 / Goe1 / Go1 / JCM 11833 / OCM 88) (Methanosarcina frisia): gatD (Q8PUM7; by sequence model); gatB (Q8PXJ0; by sequence model); gatE (Q8Q0T5; by sequence model)
- Methanosphaera stadtmanae (strain ATCC 43021 / DSM 3091 / JCM 11832 / MCB-3): gatD (Q2NEH1; by sequence model); gatB (Q2NHE8; by sequence model)
- Methanospirillum hungatei JF-1 (strain ATCC 27890 / DSM 864 / NBRC 100397 / JF-1): gatB (Q2FQM1; by sequence model); gatE (Q2FR18; by sequence model)
- Methanothermobacter thermautotrophicus (strain ATCC 29096 / DSM 1053 / JCM 10044 / NBRC 100330 / Delta H) (Methanobacterium thermoautotrophicum): gatD (O26802); gatE (O26803); gatB (O27341; by sequence model)
- Methylacidiphilum infernorum (isolate V4) (Methylokorus infernorum (strain V4)): gatB (B3DWT5; by sequence model)
- Methylobacillus flagellatus (strain ATCC 51484 / DSM 6875 / VKM B-1610 / KT): gatB (Q1GYD4; by sequence model)
- Methylobacterium nodulans (strain LMG 21967 / CNCM I-2342 / ORS 2060): gatB (B8IL55; by sequence model)
- Methylobacterium radiotolerans (strain ATCC 27329 / DSM 1819 / JCM 2831 / NBRC 15690 / NCIMB 10815 / 0-1): gatB (B1LUB2; by sequence model)
- Methylobacterium sp. (strain 4-46): gatB (B0UHC4; by sequence model)
- Methylocella silvestris (strain DSM 15510 / CIP 108128 / LMG 27833 / NCIMB 13906 / BL2): gatB (B8EPC0; by sequence model)
- Methylococcus capsulatus (strain ATCC 33009 / NCIMB 11132 / Bath): gatB (Q60CK9; by sequence model)
- Methylorubrum extorquens (strain CM4 / NCIMB 13688) (Methylobacterium extorquens): gatB (B7KTR5; by sequence model)
- Methylorubrum extorquens (strain PA1) (Methylobacterium extorquens): gatB (A9VWZ8; by sequence model)
- Methylorubrum populi (strain ATCC BAA-705 / NCIMB 13946 / BJ001) (Methylobacterium populi): gatB (B1ZIK6; by sequence model)
- Meyerozyma guilliermondii (strain ATCC 6260 / CBS 566 / DSM 6381 / JCM 1539 / NBRC 10279 / NRRL Y-324) (Yeast) (Candida guilliermondii): PET112 (A5DE65; by sequence model)
- Micromonas commoda (Picoplanktonic green alga): GATB1 (C1E9T6; by sequence model); GATB2 (C1FJ20; by sequence model)
- Micromonas pusilla (strain CCMP1545) (Picoplanktonic green alga): GATB1 (C1MIE8; by sequence model); GATB2 (C1N138; by sequence model)
- Moorella thermoacetica (strain ATCC 39073 / JCM 9320): gatB (Q2RGY5; by sequence model)
- Moraxella catarrhalis (Branhamella catarrhalis): gatB (Q49092; by sequence model)
- Mus musculus (Mouse): Gatb (Q99JT1; by sequence model)
- Mycobacterium avium (strain 104): gatB (A0QJD1; by sequence model)
- Mycobacterium bovis (strain ATCC BAA-935 / AF2122/97): gatB (P64200; by sequence model)
- Mycobacterium bovis (strain BCG / Pasteur 1173P2): gatB (A1KN04; by sequence model)
- Mycobacterium bovis (strain BCG / Tokyo 172 / ATCC 35737 / TMC 1019): gatB (C1AGC5; by sequence model)
- Mycobacterium leprae (strain Br4923): gatB (B8ZS22; by sequence model)
- Mycobacterium leprae (strain TN): gatB (O33107; by sequence model)
- Mycobacterium sp. (strain JLS): gatB (A3PXN5; by sequence model)
- Mycobacterium sp. (strain KMS): gatB (A1UE81; by sequence model)
- Mycobacterium sp. (strain MCS): gatB (Q1BAT1; by sequence model)
- Mycobacterium tuberculosis (strain ATCC 25177 / H37Ra): gatB (A5U721; by sequence model)
- Mycobacterium tuberculosis (strain ATCC 25618 / H37Rv): gatB (P9WN61; by sequence model)
- Mycobacterium tuberculosis (strain CDC 1551 / Oshkosh): gatB (P9WN60; by sequence model)
- Mycolicibacterium paratuberculosis (strain ATCC BAA-968 / K-10) (Mycobacterium paratuberculosis): gatB (P61346; by sequence model)
- Mycolicibacterium smegmatis (strain ATCC 700084 / mc(2)155) (Mycobacterium smegmatis): gatB (A0QUX1; by sequence model)
- Mycoplasma capricolum subsp. capricolum (strain California kid / ATCC 27343 / NCTC 10154): gatB (Q2SRE4; by sequence model)
- Mycoplasma mobile (strain ATCC 43663 / 163K / NCTC 11711) (Mesomycoplasma mobile): gatB (Q6KHR6; by sequence model)
- Mycoplasma mycoides subsp. mycoides SC (strain CCUG 32753 / NCTC 10114 / PG1): gatB (P61345; by sequence model)
- Mycoplasmoides gallisepticum (strain R(low / passage 15 / clone 2)) (Mycoplasma gallisepticum): gatB (Q7NAN0; by sequence model)
- Mycoplasmoides genitalium (strain ATCC 33530 / DSM 19775 / NCTC 10195 / G37) (Mycoplasma genitalium): gatB (P47346; by sequence model)
- Mycoplasmoides pneumoniae (strain ATCC 29342 / M129 / Subtype 1) (Mycoplasma pneumoniae): gatB (P75533; by sequence model)
- Mycoplasmopsis agalactiae (strain NCTC 10123 / CIP 59.7 / PG2) (Mycoplasma agalactiae): gatB (A5IZF7; by sequence model)
- Mycoplasmopsis pulmonis (strain UAB CTIP) (Mycoplasma pulmonis): gatB (Q98R09; by sequence model)
- Mycoplasmopsis synoviae (strain 53) (Mycoplasma synoviae): gatB (Q4A6V9; by sequence model)
- Mycosarcoma maydis (Corn smut fungus) (Ustilago maydis): UMAG_10688 (Q4P525; by sequence model)
- Myxococcus xanthus (strain DK1622): gatB (Q1DCA2; by sequence model)
- Naegleria gruberi (Amoeba): NAEGRDRAFT_36099 (D2V9W6; by sequence model)
- Nanoarchaeum equitans (strain Kin4-M): gatD (P61401)
- Natronomonas pharaonis (strain ATCC 35678 / DSM 2160 / CIP 103997 / JCM 8858 / NBRC 14720 / NCIMB 2260 / Gabara) (Halobacterium pharaonis): gatE (Q3IPH3; by sequence model); gatB (Q3IT33; by sequence model)
- Neisseria gonorrhoeae (strain ATCC 700825 / FA 1090): gatB (Q5F8V0; by sequence model)
- Neisseria gonorrhoeae (strain NCCP11945): gatB (B4RM87; by sequence model)
- Neisseria meningitidis serogroup A / serotype 4A (strain DSM 15465 / Z2491): gatB (Q9JTZ3; by sequence model)
- Neisseria meningitidis serogroup B (strain ATCC BAA-335 / MC58): gatB (Q9JYZ7; by sequence model)
- Neisseria meningitidis serogroup C (strain 053442): gatB (A9M005; by sequence model)
- Neisseria meningitidis serogroup C / serotype 2a (strain ATCC 700532 / DSM 15464 / FAM18): gatB (A1KUI0; by sequence model)
- Neurospora crassa (strain ATCC 24698 / 74-OR23-1A / CBS 708.71 / DSM 1257 / FGSC 987): NCU09025 (Q7S2V0; by sequence model)
- Nitratidesulfovibrio vulgaris (strain ATCC 29579 / DSM 644 / CCUG 34227 / NCIMB 8303 / VKM B-1760 / Hildenborough) (Desulfovibrio vulgaris): gatB (Q72AV5; by sequence model)
- Nitratidesulfovibrio vulgaris (strain DP4) (Desulfovibrio vulgaris): gatB (A1VCY2; by sequence model)
- Nitratidesulfovibrio vulgaris (strain DSM 19637 / Miyazaki F) (Desulfovibrio vulgaris): gatB (B8DKV6; by sequence model)
- Nitrobacter hamburgensis (strain DSM 10229 / NCIMB 13809 / X14): gatB (Q1QL34; by sequence model)
- Nitrobacter winogradskyi (strain ATCC 25391 / DSM 10237 / CIP 104748 / NCIMB 11846 / Nb-255): gatB (Q3SR35; by sequence model)
- Nitrosococcus oceani (strain ATCC 19707 / BCRC 17464 / JCM 30415 / NCIMB 11848 / C-107): gatB (Q3J9M1; by sequence model)
- Nitrosomonas europaea (strain ATCC 19718 / CIP 103999 / KCTC 2705 / NBRC 14298): gatB (Q82T56; by sequence model)
- Nitrosomonas eutropha (strain DSM 101675 / C91 / Nm57): gatB (Q0AFP3; by sequence model)
- Nitrosospira multiformis (strain ATCC 25196 / NCIMB 11849 / C 71): gatB (Q2YC90; by sequence model)
- Nocardia farcinica (strain IFM 10152): gatB (Q5YRV4; by sequence model)
- Nocardioides sp. (strain ATCC BAA-499 / JS614): gatB (A1SMA0; by sequence model)
- Nostoc punctiforme (strain ATCC 29133 / PCC 73102): gatB (B2J8F0; by sequence model)
- Nostoc sp. (strain PCC 7120 / SAG 25.82 / UTEX 2576): gatB (Q8YX22; by sequence model)
- Novosphingobium aromaticivorans (strain ATCC 700278 / DSM 12444 / CCUG 56034 / CIP 105152 / NBRC 16084 / F199): gatB (Q2G4F6; by sequence model)
- Oceanobacillus iheyensis (strain DSM 14371 / CIP 107618 / JCM 11309 / KCTC 3954 / HTE831): gatB (Q8ES77; by sequence model)
- Oenococcus oeni (strain ATCC BAA-331 / PSU-1): gatB (Q04DD2; by sequence model)
- Oleidesulfovibrio alaskensis (strain ATCC BAA-1058 / DSM 17464 / G20) (Desulfovibrio alaskensis): gatB (Q30Y35; by sequence model)
- Opitutus terrae (strain DSM 11246 / JCM 15787 / PB90-1): gatB (B1ZQN4; by sequence model)
- Orientia tsutsugamushi (strain Boryong) (Rickettsia tsutsugamushi): gatB (A5CEC9; by sequence model)
- Orientia tsutsugamushi (strain Ikeda) (Rickettsia tsutsugamushi): gatB (B3CQQ8; by sequence model)
- Oryza sativa subsp. indica (Rice): GATB (A2ZF53; by sequence model)
- Oryza sativa subsp. japonica (Rice): GATB (Q2R2Z0; by sequence model)
- Ostreococcus lucimarinus (strain CCE9901): GATB (A4S450; by sequence model)
- Ostreococcus tauri (Marine green alga): GATB (Q00YU3; by sequence model)
- Paenarthrobacter aurescens (strain TC1): gatB (A1R4R2; by sequence model)
- Paraburkholderia phymatum (strain DSM 17167 / CIP 108236 / LMG 21445 / STM815) (Burkholderia phymatum): gatB (B2JJW3; by sequence model)
- Paraburkholderia phytofirmans (strain DSM 17436 / LMG 22146 / PsJN) (Burkholderia phytofirmans): gatB (B2T1M5; by sequence model)
- Paraburkholderia xenovorans (strain LB400): gatB (Q146Y4; by sequence model)
- Paracoccidioides brasiliensis: (Q208S2; by sequence model)
- Paracoccidioides brasiliensis (strain Pb18): PADG_00638 (C1G198; by sequence model)
- Paracoccidioides lutzii (strain ATCC MYA-826 / Pb01) (Paracoccidioides brasiliensis): PAAG_01970 (C1GTX5; by sequence model)
- Paramagnetospirillum magneticum (strain ATCC 700264 / AMB-1) (Magnetospirillum magneticum): gatB (Q2W6Y7; by sequence model)
- Parasynechococcus marenigrum (strain WH8102): gatB (Q7U3S3; by sequence model)
- Paulinella chromatophora (Freshwater filose amoeba): PCC_0364 (B1X4D6; by sequence model)
- Pediococcus pentosaceus (strain ATCC 25745 / CCUG 21536 / LMG 10740 / 183-1w): gatB (Q03EG6; by sequence model)
- Pelagibacter ubique (strain HTCC1062): gatB (Q4FLQ8; by sequence model)
- Pelobacter propionicus (strain DSM 2379 / NBRC 103807 / OttBd1): gatB (A1ATL4; by sequence model)
- Pelodictyon phaeoclathratiforme (strain DSM 5477 / BU-1): gatB (B4SBR1; by sequence model)
- Pelotomaculum thermopropionicum (strain DSM 13744 / JCM 10971 / SI): gatB (A5CZ96; by sequence model)
- Penicillium rubens (strain ATCC 28089 / DSM 1075 / NRRL 1951 / Wisconsin 54-1255) (Penicillium chrysogenum): Pc13g09720 (B6H4I3; by sequence model)
- Persephonella marina (strain DSM 14350 / EX-H1): gatB (C0QUH9; by sequence model)
- Physcomitrium patens (Spreading-leaved earth moss) (Physcomitrella patens): GATB (A9TWD9; by sequence model)
- Phytophthora infestans (strain T30-4) (Potato late blight agent): PITG_07062 (D0N761; by sequence model)
- Picosynechococcus sp. (strain ATCC 27264 / PCC 7002 / PR-6) (Agmenellum quadruplicatum): gatB (B1XKN8; by sequence model)
- Podospora anserina (strain S / ATCC MYA-4624 / DSM 980 / FGSC 10383) (Pleurage anserina): Pa_5_9870 (B2AL82; by sequence model)
- Polynucleobacter asymbioticus (strain DSM 18221 / CIP 109841 / QLW-P1DMWA-1) (Polynucleobacter necessarius subsp. asymbioticus): gatB (A4T0G5; by sequence model)
- Prochlorococcus marinus (strain AS9601): gatB (A2BNH6; by sequence model)
- Prochlorococcus marinus (strain MIT 9303): gatB (A2CDJ8; by sequence model)
- Prochlorococcus marinus (strain MIT 9312): gatB (Q31DD5; by sequence model)
- Prochlorococcus marinus (strain MIT 9313): gatB (Q7TUK1; by sequence model)
- Prochlorococcus marinus (strain MIT 9515): gatB (A2BU03; by sequence model)
- Prochlorococcus marinus (strain NATL1A): gatB (A2BZG6; by sequence model)
- Prochlorococcus marinus (strain NATL2A): gatB (Q46I09; by sequence model)
- Prochlorococcus marinus (strain SARG / CCMP1375 / SS120): gatB (Q7VEG1; by sequence model)
- Prochlorococcus marinus subsp. pastoris (strain CCMP1986 / NIES-2087 / MED4): gatB (Q7V3M7; by sequence model)
- Prosthecochloris aestuarii (strain DSM 271 / SK 413): gatB (B4S5P3; by sequence model)
- Protochlamydia amoebophila (strain UWE25): gatB (Q6MDF6; by sequence model)
- Pseudarthrobacter chlorophenolicus (strain ATCC 700700 / DSM 12829 / CIP 107037 / JCM 12360 / KCTC 9906 / NCIMB 13794 / A6) (Arthrobacter chlorophenolicus): gatB (B8HFK2; by sequence model)
- Pseudomonas aeruginosa (strain ATCC 15692 / DSM 22644 / CIP 104116 / JCM 14847 / LMG 12228 / 1C / PRS 101 / PAO1): gatB (Q9HVT7; by sequence model)
- Pseudomonas aeruginosa (strain LESB58): gatB (B7V024; by sequence model)
- Pseudomonas aeruginosa (strain UCBPP-PA14): gatB (Q02GV7; by sequence model)
- Pseudomonas entomophila (strain DSM 28517 / CCUG 61470 / CECT 7985 / L48): gatB (Q1IED4; by sequence model)
- Pseudomonas fluorescens (strain ATCC BAA-477 / NRRL B-23932 / Pf-5): gatB (Q4KIA9; by sequence model)
- Pseudomonas fluorescens (strain Pf0-1): gatB (Q3KI28; by sequence model)
- Pseudomonas fluorescens (strain SBW25): gatB (C3K6Y3; by sequence model)
- Pseudomonas paraeruginosa (strain DSM 24068 / PA7) (Pseudomonas aeruginosa (strain PA7)): gatB (A6VBJ9; by sequence model)
- Pseudomonas putida (strain ATCC 47054 / DSM 6125 / CFBP 8728 / NCIMB 11950 / KT2440): gatB (Q88PC0; by sequence model)
- Pseudomonas putida (strain ATCC 700007 / DSM 6899 / JCM 31910 / BCRC 17059 / LMG 24140 / F1): gatB (A5VZ21; by sequence model)
- Pseudomonas putida (strain GB-1): gatB (B0KQF9; by sequence model)
- Pseudomonas putida (strain W619): gatB (B1JDP2; by sequence model)
- Pseudomonas savastanoi pv. phaseolicola (strain 1448A / Race 6) (Pseudomonas syringae pv. phaseolicola (strain 1448A / Race 6)): gatB (Q48E91; by sequence model)
- Pseudomonas syringae pv. syringae (strain B728a): gatB (Q4ZNS6; by sequence model)
- Pseudomonas syringae pv. tomato (strain ATCC BAA-871 / DC3000): gatB (Q87WR8; by sequence model)
- Pseudothermotoga lettingae (strain ATCC BAA-301 / DSM 14385 / NBRC 107922 / TMO) (Thermotoga lettingae): gatB (A8F5H5; by sequence model)
- Psychrobacter arcticus (strain DSM 17307 / VKM B-2377 / 273-4): gatB (Q4FUG5; by sequence model)
- Psychrobacter cryohalolentis (strain ATCC BAA-1226 / DSM 17306 / VKM B-2378 / K5): gatB (Q1QDJ5; by sequence model)
- Pyricularia oryzae (strain 70-15 / ATCC MYA-4617 / FGSC 8958) (Rice blast fungus) (Magnaporthe oryzae): MGG_03390 (A4R713; by sequence model)
- Pyrobaculum aerophilum (strain ATCC 51768 / DSM 7523 / JCM 9630 / CIP 104966 / NBRC 100827 / IM2): gatE (Q8ZTJ3; by sequence model); gatD (Q8ZY04; by sequence model)
- Pyrobaculum arsenaticum (strain DSM 13514 / JCM 11321 / PZ6): gatE (A4WKM4; by sequence model)
- Pyrobaculum calidifontis (strain DSM 21063 / JCM 11548 / VA1): gatE (A3MV63; by sequence model)
- Pyrobaculum islandicum (strain DSM 4184 / JCM 9189 / GEO3): gatE (A1RRJ9; by sequence model)
- Pyrobaculum neutrophilum (strain DSM 2338 / JCM 9278 / NBRC 100436 / V24Sta) (Thermoproteus neutrophilus): gatE (B1YAJ4; by sequence model)
- Pyrococcus abyssi (strain GE5 / Orsay): gatD (Q9V0T9; by sequence model); gatE (Q9V0U0; by sequence model)
- Pyrococcus furiosus (strain ATCC 43587 / DSM 3638 / JCM 8422 / Vc1): gatE (Q8U0W9; by sequence model); gatD (Q8U0X0; by sequence model)
- Pyrococcus horikoshii (strain ATCC 700860 / DSM 12428 / JCM 9974 / NBRC 100139 / OT-3): gatD (O59132; by sequence model); gatE (O59133; by sequence model)
- Ralstonia nicotianae (strain ATCC BAA-1114 / GMI1000) (Ralstonia solanacearum): gatB (Q8Y3C6; by sequence model)
- Ralstonia pickettii (strain 12J): gatB (B2U7W0; by sequence model)
- Rhizobium etli (strain ATCC 51251 / DSM 11541 / JCM 21823 / NBRC 15573 / CFN 42): gatB (Q2K933; by sequence model)
- Rhizobium etli (strain CIAT 652): gatB (B3PXX8; by sequence model)
- Rhizobium johnstonii (strain DSM 114642 / LMG 32736 / 3841) (Rhizobium leguminosarum bv. viciae): gatB (Q1MHI9; by sequence model)
- Rhizobium leguminosarum bv. trifolii (strain WSM2304): gatB (B5ZMJ6; by sequence model)
- Rhizobium meliloti (strain 1021) (Ensifer meliloti) (Sinorhizobium meliloti): gatB (Q92QK5; by sequence model)
- Rhizorhabdus wittichii (strain DSM 6014 / CCUG 31198 / JCM 15750 / NBRC 105917 / EY 4224 / RW1) (Sphingomonas wittichii): gatB (A5V3U9; by sequence model)
- Rhodococcus erythropolis (strain PR4 / NBRC 100887): gatB (C0ZXL3; by sequence model)
- Rhodococcus jostii (strain RHA1): gatB (Q0S2I1; by sequence model)
- Rhodococcus opacus (strain B4): gatB (C1B2L3; by sequence model)
- Rhodopirellula baltica (strain DSM 10527 / NCIMB 13988 / SH1): gatB (Q7UK56; by sequence model)
- Rhodopseudomonas palustris (strain ATCC BAA-98 / CGA009): gatB (P61347; by sequence model)
- Rhodopseudomonas palustris (strain BisA53): gatB (Q07L96; by sequence model)
- Rhodopseudomonas palustris (strain BisB18): gatB (Q215W3; by sequence model)
- Rhodopseudomonas palustris (strain BisB5): gatB (Q135J9; by sequence model)
- Rhodopseudomonas palustris (strain HaA2): gatB (Q2IXB5; by sequence model)
- Rhodospirillum centenum (strain ATCC 51521 / SW): gatB (B6IPU4; by sequence model)
- Rhodospirillum rubrum (strain ATCC 11170 / ATH 1.1.1 / DSM 467 / LMG 4362 / NCIMB 8255 / S1): gatB (Q2RPH5; by sequence model)
- Ricinus communis (Castor bean): GATB (B9SQR9; by sequence model)
- Rickettsia africae (strain ESF-5): gatB (C3PMI9; by sequence model)
- Rickettsia bellii (strain OSU 85-389): gatB (A8GV45; by sequence model)
- Rickettsia bellii (strain RML369-C): gatB (Q1RHE8; by sequence model)
- Rickettsia canadensis (strain McKiel): gatB (A8EXM0; by sequence model)
- Rickettsia conorii (strain ATCC VR-613 / Malish 7): gatB (Q92J76; by sequence model)
- Rickettsia felis (strain ATCC VR-1525 / URRWXCal2) (Rickettsia azadi): gatB (Q4UKF0; by sequence model)
- Rickettsia peacockii (strain Rustic): gatB (C4K0R5; by sequence model)
- Rickettsia prowazekii (strain Madrid E): gatB (Q9ZE11; by sequence model)
- Rickettsia rickettsii (strain Iowa): gatB (B0BWC2; by sequence model)
- Rickettsia rickettsii (strain Sheila Smith): gatB (A8GQX6; by sequence model)
- Rickettsia typhi (strain ATCC VR-144 / Wilmington): gatB (Q68XL7; by sequence model)
- Rippkaea orientalis (strain PCC 8801 / RF-1) (Cyanothece sp. (strain PCC 8801)): gatB (B7K293; by sequence model)
- Roseiflexus castenholzii (strain DSM 13941 / HLO8): gatB (A7NQY6; by sequence model)
- Roseiflexus sp. (strain RS-1): gatB (A5USB5; by sequence model)
- Roseobacter denitrificans (strain ATCC 33942 / OCh 114) (Erythrobacter sp. (strain OCh 114)) (Roseobacter denitrificans): gatB (Q163L1; by sequence model)
- Ruegeria pomeroyi (strain ATCC 700808 / DSM 15171 / DSS-3) (Silicibacter pomeroyi): gatB (Q5LPK1; by sequence model)
- Ruegeria sp. (strain TM1040) (Silicibacter sp.): gatB (Q1GIT2; by sequence model)
- Ruminiclostridium cellulolyticum (strain ATCC 35319 / DSM 5812 / JCM 6584 / H10) (Clostridium cellulolyticum): gatB (B8I602; by sequence model)
- Ruthia magnifica subsp. Calyptogena magnifica: gatB (A1AW14; by sequence model)
- Saccharolobus islandicus (strain L.S.2.15 / Lassen #1) (Sulfolobus islandicus): gatD (C3MPS1; by sequence model); gatE (C3MPS2; by sequence model)
- Saccharolobus islandicus (strain M.14.25 / Kamchatka #1) (Sulfolobus islandicus): gatD (C3MYR5; by sequence model); gatE (C3MYR6; by sequence model)
- Saccharolobus islandicus (strain M.16.27) (Sulfolobus islandicus): gatD (C3N5E7; by sequence model); gatE (C3N5E8; by sequence model)
- Saccharolobus islandicus (strain M.16.4 / Kamchatka #3) (Sulfolobus islandicus): gatD (C4KH13; by sequence model); gatE (C4KH14; by sequence model)
- Saccharolobus islandicus (strain Y.G.57.14 / Yellowstone #1) (Sulfolobus islandicus): gatD (C3NE01; by sequence model); gatE (C3NE02; by sequence model)
- Saccharolobus islandicus (strain Y.N.15.51 / Yellowstone #2) (Sulfolobus islandicus): gatE (C3NHQ1; by sequence model); gatD (C3NHQ2; by sequence model)
- Saccharolobus solfataricus (strain ATCC 35092 / DSM 1617 / JCM 11322 / P2) (Sulfolobus solfataricus): gatD (Q97ZH5; by sequence model); gatE (Q97ZH6; by sequence model); gatB (Q980Q3; by sequence model)
- Saccharomyces cerevisiae (strain ATCC 204508 / S288c) (Baker's yeast): PET112 (P33893; by sequence model)
- Saccharomyces cerevisiae (strain AWRI1631) (Baker's yeast): PET112 (B5VDR1; by sequence model)
- Saccharomyces cerevisiae (strain JAY291) (Baker's yeast): PET112 (C7GK54; by sequence model)
- Saccharomyces cerevisiae (strain Lalvin EC1118 / Prise de mousse) (Baker's yeast): PET112 (C8Z3R4; by sequence model)
- Saccharomyces cerevisiae (strain RM11-1a) (Baker's yeast): PET112 (B3LNL2; by sequence model)
- Saccharomyces cerevisiae (strain YJM789) (Baker's yeast): PET112 (A6ZKM2; by sequence model)
- Saccharophagus degradans (strain 2-40 / ATCC 43961 / DSM 17024): gatB (Q21FS7; by sequence model)
- Salinibacter ruber (strain DSM 13855 / M31): gatB (Q2S1B9; by sequence model)
- Salinispora arenicola (strain CNS-205): gatB (A8M5E7; by sequence model)
- Salinispora tropica (strain ATCC BAA-916 / DSM 44818 / JCM 13857 / NBRC 105044 / CNB-440): gatB (A4X491; by sequence model)
- Scheffersomyces stipitis (strain ATCC 58785 / CBS 6054 / NBRC 10063 / NRRL Y-11545) (Yeast) (Pichia stipitis): PET112 (A3GFV6; by sequence model)
- Schizosaccharomyces japonicus (strain yFS275 / FY16936) (Fission yeast): SJAG_01577 (B6JYB6; by sequence model)
- Schizosaccharomyces pombe (strain 972 / ATCC 24843) (Fission yeast): gta2 (Q9UT77; by sequence model)
- Shouchella clausii (strain KSM-K16) (Alkalihalobacillus clausii): gatB (Q5WJ19; by sequence model)
- Sinorhizobium fredii (strain NBRC 101917 / NGR234): gatB (C3MAA7; by sequence model)
- Sinorhizobium medicae (strain WSM419) (Ensifer medicae): gatB (A6U821; by sequence model)
- Solidesulfovibrio magneticus (strain ATCC 700980 / DSM 13731 / RS-1) (Desulfovibrio magneticus): gatB (C4XIR3; by sequence model)
- Sorghum bicolor (Sorghum) (Sorghum vulgare): GATB (C5Y3V8; by sequence model)
- Staphylococcus aureus: gatB (Q9RF06; by sequence model)
- Staphylococcus aureus (strain COL): gatB (Q5HEM3; by sequence model)
- Staphylococcus aureus (strain JH1): gatB (A6U304; by sequence model)
- Staphylococcus aureus (strain JH9): gatB (A5IU66; by sequence model)
- Staphylococcus aureus (strain MRSA252): gatB (Q6GFF8; by sequence model)
- Staphylococcus aureus (strain MSSA476): gatB (Q6G834; by sequence model)
- Staphylococcus aureus (strain MW2): gatB (P64202; by sequence model)
- Staphylococcus aureus (strain Mu3 / ATCC 700698): gatB (A7X426; by sequence model)
- Staphylococcus aureus (strain Mu50 / ATCC 700699): gatB (P64201; curator inference; PMID:16809541)
- Staphylococcus aureus (strain N315): gatB (P99169; by sequence model)
- Staphylococcus aureus (strain NCTC 8325 / PS 47): gatB (Q2FWZ0; by sequence model)
- Staphylococcus aureus (strain Newman): gatB (A6QIC7; by sequence model)
- Staphylococcus aureus (strain USA300 / TCH1516): gatB (A8Z2R3; by sequence model)
- Staphylococcus aureus (strain USA300): gatB (Q2FFJ6; by sequence model)
- Staphylococcus aureus (strain bovine RF122 / ET3-1): gatB (Q2YU27; by sequence model)
- Staphylococcus carnosus (strain TM300): gatB (B9DMT7; by sequence model)
- Staphylococcus epidermidis (strain ATCC 12228 / FDA PCI 1200): gatB (Q8CRU4; by sequence model)
- Staphylococcus epidermidis (strain ATCC 35984 / DSM 28319 / BCRC 17069 / CCUG 31568 / BM 3577 / RP62A): gatB (Q5HN35; by sequence model)
- Staphylococcus haemolyticus (strain JCSC1435): gatB (Q4L7L3; by sequence model)
- Staphylococcus saprophyticus subsp. saprophyticus (strain ATCC 15305 / DSM 20229 / NCIMB 8711 / NCTC 7292 / S-41): gatB (Q49YU3; by sequence model)
- Staphylococcus sp: gatB (Q45486; by sequence model)
- Streptococcus agalactiae serotype III (strain NEM316): gatB (Q8E3P5; by sequence model)
- Streptococcus agalactiae serotype Ia (strain ATCC 27591 / A909 / CDC SS700): gatB (Q3JZM2; by sequence model)
- Streptococcus agalactiae serotype V (strain ATCC BAA-611 / 2603 V/R): gatB (Q8DY26; by sequence model)
- Streptococcus equi subsp. equi (strain 4047): gatB (C0M7E9; by sequence model)
- Streptococcus equi subsp. zooepidemicus (strain H70): gatB (C0ME96; by sequence model)
- Streptococcus equi subsp. zooepidemicus (strain MGCS10565): gatB (B4U198; by sequence model)
- Streptococcus gordonii (strain Challis / ATCC 35105 / BCRC 15272 / CH1 / DL1 / V288): gatB (A8AVE3; by sequence model)
- Streptococcus mutans serotype c (strain ATCC 700610 / UA159): gatB (Q8DSG6; by sequence model)
- Streptococcus pneumoniae (strain 70585): gatB (C1C5H1; by sequence model)
- Streptococcus pneumoniae (strain ATCC 700669 / Spain 23F-1): gatB (B8ZLK0; by sequence model)
- Streptococcus pneumoniae (strain ATCC BAA-255 / R6): gatB (Q8DR11; by sequence model)
- Streptococcus pneumoniae (strain CGSP14): gatB (B2ILX7; by sequence model)
- Streptococcus pneumoniae (strain Hungary19A-6): gatB (B1I9M7; by sequence model)
- Streptococcus pneumoniae (strain JJA): gatB (C1CCJ9; by sequence model)
- Streptococcus pneumoniae (strain P1031): gatB (C1CIT7; by sequence model)
- Streptococcus pneumoniae (strain Taiwan19F-14): gatB (C1CPU6; by sequence model)
- Streptococcus pneumoniae serotype 19F (strain G54): gatB (B5E1P6; by sequence model)
- Streptococcus pneumoniae serotype 2 (strain D39 / NCTC 7466): gatB (Q04M42; by sequence model)
- Streptococcus pneumoniae serotype 4 (strain ATCC BAA-334 / TIGR4): gatB (Q97SE7; by sequence model)
- Streptococcus pyogenes serotype M1: gatB (Q99YC1; by sequence model)
- Streptococcus pyogenes serotype M12 (strain MGAS2096): gatB (Q1JA75; by sequence model)
- Streptococcus pyogenes serotype M12 (strain MGAS9429): gatB (Q1JKC8; by sequence model)
- Streptococcus pyogenes serotype M18 (strain MGAS8232): gatB (Q8NZM1; by sequence model)
- Streptococcus pyogenes serotype M2 (strain MGAS10270): gatB (Q1JFC0; by sequence model)
- Streptococcus pyogenes serotype M28 (strain MGAS6180): gatB (Q48RQ5; by sequence model)
- Streptococcus pyogenes serotype M3 (strain ATCC BAA-595 / MGAS315): gatB (P0DB26; by sequence model)
- Streptococcus pyogenes serotype M3 (strain SSI-1): gatB (P0DB27; by sequence model)
- Streptococcus pyogenes serotype M4 (strain MGAS10750): gatB (Q1J570; by sequence model)
- Streptococcus pyogenes serotype M49 (strain NZ131): gatB (B5XHZ8; by sequence model)
- Streptococcus pyogenes serotype M5 (strain Manfredo): gatB (A2RCV8; by sequence model)
- Streptococcus pyogenes serotype M6 (strain ATCC BAA-946 / MGAS10394): gatB (Q5XAC8; by sequence model)
- Streptococcus sanguinis (strain SK36): gatB (A3CLF9; by sequence model)
- Streptococcus suis (strain 05ZYH33): gatB (A4VT84; by sequence model)
- Streptococcus suis (strain 98HAH33): gatB (A4VZG6; by sequence model)
- Streptococcus thermophilus (strain ATCC BAA-250 / LMG 18311): gatB (Q5M313; by sequence model)
- Streptococcus thermophilus (strain ATCC BAA-491 / LMD-9): gatB (Q03J82; by sequence model)
- Streptococcus thermophilus (strain CNRZ 1066): gatB (Q5LYF0; by sequence model)
- Streptococcus uberis (strain ATCC BAA-854 / 0140J): gatB (B9DVG5; by sequence model)
- Streptomyces avermitilis (strain ATCC 31267 / DSM 46492 / JCM 5070 / NBRC 14893 / NCIMB 12804 / NRRL 8165 / MA-4680): gatB (Q82JL2; by sequence model)
- Streptomyces coelicolor (strain ATCC BAA-471 / A3(2) / M145): gatB (Q9Z578; by sequence model)
- Stutzerimonas stutzeri (strain A1501) (Pseudomonas stutzeri): gatB (A4VIA8; by sequence model)
- Sulfolobus acidocaldarius (strain ATCC 33909 / DSM 639 / JCM 8929 / NBRC 15157 / NCIMB 11770): gatE (Q4J945; by sequence model); gatD (Q4J955; by sequence model); gatB (Q4JAU9; by sequence model)
- Sulfurimonas denitrificans (strain ATCC 33889 / DSM 1251) (Thiomicrospira denitrificans (strain ATCC 33889 / DSM 1251)): gatB (Q30QX0; by sequence model)
- Sulfurisphaera tokodaii (strain DSM 16993 / JCM 10545 / NBRC 100140 / 7) (Sulfolobus tokodaii): gatD (Q971W5; by sequence model); gatE (Q971W7; by sequence model); gatB (Q975Z6; by sequence model)
- Sulfurovum sp. (strain NBC37-1): gatB (A6QAM1; by sequence model)
- Symbiobacterium thermophilum (strain DSM 24528 / JCM 14929 / IAM 14863 / T): gatB (Q67KJ3; by sequence model)
- Synechococcus elongatus (strain ATCC 33912 / PCC 7942 / FACHB-805) (Anacystis nidulans R2): gatB (Q31S19; by sequence model)
- Synechococcus sp. (strain ATCC 27144 / PCC 6301 / SAUG 1402/1) (Anacystis nidulans): gatB (Q5N294; by sequence model)
- Synechococcus sp. (strain CC9605): gatB (Q3AGQ3; by sequence model)
- Synechococcus sp. (strain CC9902): gatB (Q3AVV7; by sequence model)
- Synechococcus sp. (strain JA-2-3B'a(2-13)) (Cyanobacteria bacterium Yellowstone B-Prime): gatB (Q2JNH3; by sequence model)
- Synechococcus sp. (strain JA-3-3Ab) (Cyanobacteria bacterium Yellowstone A-Prime): gatB (Q2JXB3; by sequence model)
- Synechococcus sp. (strain WH7803): gatB (A5GPE6; by sequence model)
- Synechocystis sp. (strain ATCC 27184 / PCC 6803 / Kazusa): gatB (P74215; by sequence model)
- Syntrophotalea carbinolica (strain DSM 2380 / NBRC 103641 / GraBd1) (Pelobacter carbinolicus): gatB (Q3A2J9; by sequence model)
- Syntrophus aciditrophicus (strain SB): gatB1 (Q2LPY6; by sequence model); gatB2 (Q2LXN0; by sequence model)
- Talaromyces marneffei (strain ATCC 18224 / CBS 334.59 / QM 7333) (Penicillium marneffei): PMAA_019330 (B6Q348; by sequence model)
- Talaromyces stipitatus (strain ATCC 10500 / CBS 375.48 / QM 6759 / NRRL 1006) (Penicillium stipitatum): TSTA_027330 (B8M501; by sequence model)
- Teredinibacter turnerae (strain ATCC 39867 / T7901): gatB (C5BSY9; by sequence model)
- Thermoanaerobacter pseudethanolicus (strain ATCC 33223 / 39E) (Clostridium thermohydrosulfuricum): gatB (B0KBN3; by sequence model)
- Thermoanaerobacter sp. (strain X514): gatB (B0K3S4; by sequence model)
- Thermobifida fusca (strain YX): gatB (Q47SC0; by sequence model)
- Thermococcus gammatolerans (strain DSM 15229 / JCM 11827 / EJ3): gatE (C5A5B0; by sequence model)
- Thermococcus kodakarensis (strain ATCC BAA-918 / JCM 12380 / KOD1) (Pyrococcus kodakaraensis (strain KOD1)): gatE (Q5JI74; by sequence model); gatD (Q5JI77; by sequence model)
- Thermococcus sibiricus (strain DSM 12597 / MM 739): gatE (C6A229; by sequence model)
- Thermodesulfovibrio yellowstonii (strain ATCC 51303 / DSM 11347 / YP87): gatB (B5YL60; by sequence model)
- Thermofilum pendens (strain DSM 2475 / Hrk 5): gatD (A1RX40; by sequence model)
- Thermomicrobium roseum (strain ATCC 27502 / DSM 5159 / P-2): gatB (B9KZK4; by sequence model)
- Thermoplasma acidophilum (strain ATCC 25905 / DSM 1728 / JCM 9062 / NBRC 15155 / AMRC-C165): gatD (Q9HJJ5; by sequence model); gatE (Q9HJJ6; by sequence model)
- Thermoplasma volcanium (strain ATCC 51530 / DSM 4299 / JCM 9571 / NBRC 15438 / GSS1): gatD (Q979L8; by sequence model); gatE (Q979L9; by sequence model)
- Thermosipho africanus (strain TCF52B): gatB (B7IHR3; by sequence model)
- Thermosipho melanesiensis (strain DSM 12029 / CIP 104789 / BI429): gatB (A6LLK6; by sequence model)
- Thermosynechococcus vestitus (strain NIES-2133 / IAM M-273 / BP-1): gatB (Q8DGC4; by sequence model)
- Thermotoga maritima (strain ATCC 43589 / DSM 3109 / JCM 10099 / NBRC 100826 / MSB8): gatB (Q9X100; by sequence model)
- Thermotoga neapolitana (strain ATCC 49049 / DSM 4359 / NBRC 107923 / NS-E): gatB (B9K942; by sequence model)
- Thermotoga petrophila (strain ATCC BAA-488 / DSM 13995 / JCM 10881 / RKU-1): gatB (A5IMT3; by sequence model)
- Thermotoga sp. (strain RQ2): gatB (B1LC74; by sequence model)
- Thermus thermophilus (strain ATCC 27634 / DSM 579 / HB8): gatB (Q9LCX2; by sequence model)
- Thermus thermophilus (strain ATCC BAA-163 / DSM 7039 / HB27): gatB (Q72H75; by sequence model)
- Thioalkalivibrio sulfidiphilus (strain HL-EbGR7): gatB (B8GL96; by sequence model)
- Thiobacillus denitrificans (strain ATCC 25259 / T1): gatB (Q3SM40; by sequence model)
- Treponema denticola (strain ATCC 35405 / DSM 14222 / CIP 103919 / JCM 8153 / KCTC 15104): gatB (P61348; by sequence model)
- Treponema pallidum (strain DSM 117211 / Nichols): gatC (O83982); gatB (O83984; by sequence model)
- Treponema pallidum subsp. pallidum (strain SS14): gatB (B2S4Q8; by sequence model)
- Trichlorobacter lovleyi (strain ATCC BAA-1151 / DSM 17278 / SZ) (Geobacter lovleyi): gatB (B3EA25; by sequence model)
- Trichodesmium erythraeum (strain IMS101): gatB (Q10XY9; by sequence model)
- Trichormus variabilis (strain ATCC 29413 / PCC 7937) (Anabaena variabilis): gatB (Q3M629; by sequence model)
- Tropheryma whipplei (strain TW08/27) (Whipple's bacillus): gatB (Q83HX1; by sequence model)
- Tropheryma whipplei (strain Twist) (Whipple's bacillus): gatB (Q83GA2; by sequence model)
- Ureaplasma parvum serovar 3 (strain ATCC 27815 / 27 / NCTC 11736): gatB (B1AJI4; by sequence model)
- Ureaplasma parvum serovar 3 (strain ATCC 700970): gatB (Q9PPU6; by sequence model)
- Ureaplasma urealyticum serovar 10 (strain ATCC 33699 / Western): gatB (B5ZC51; by sequence model)
- Vanderwaltozyma polyspora (strain ATCC 22028 / DSM 70294 / BCRC 21397 / CBS 2163 / NBRC 10782 / NRRL Y-8283 / UCD 57-17) (Kluyveromyces polysporus): PET112 (A7TI41; by sequence model)
- Variovorax paradoxus (strain S110): gatB (C5CY39; by sequence model)
- Verticillium alfalfae (strain VaMs.102 / ATCC MYA-4576 / FGSC 10136) (Verticillium wilt of alfalfa) (Verticillium albo-atrum): VDBG_03509 (C9SFZ6; by sequence model)
- Vesicomyosocius okutanii subsp. Calyptogena okutanii (strain HA): gatB (A5CX66; by sequence model)
- Wolbachia pipientis subsp. Culex pipiens (strain wPip): gatB (B3CN64; by sequence model)
- Wolbachia pipientis wMel: gatB (P61349; by sequence model)
- Wolbachia sp. subsp. Brugia malayi (strain TRS): gatB (Q5GRT2; by sequence model)
- Wolbachia sp. subsp. Drosophila simulans (strain wRi): gatB (C0R5B9; by sequence model)
- Wolinella succinogenes (strain ATCC 29543 / DSM 1740 / CCUG 13145 / JCM 31913 / LMG 7466 / NCTC 11488 / FDC 602W) (Vibrio succinogenes): gatB (Q7M7Y2; by sequence model)
- Xanthobacter versatilis: gatB (A7IMA9; by sequence model)
- Yarrowia lipolytica (strain CLIB 122 / E 150) (Yeast) (Candida lipolytica): PET112 (Q6C6I6; by sequence model)
- Zygosaccharomyces rouxii (Yeast) (Saccharomyces rouxii): PET112 (C5DQW8; by sequence model)
- Zymomonas mobilis subsp. mobilis (strain ATCC 31821 / ZM4 / CP4): gatB (Q5NPF4; by sequence model)

Literature: PMID:19417106, PMID:18667535, PMID:11371208, PMID:19805282, PMID:10966471, PMID:9789001

Enzyme classification: EC 6.3.5.7, glutaminyl-tRNA synthase (glutamine-hydrolyzing)
Gene Ontology function: GO:0050567 glutaminyl-tRNA synthase (glutamine-hydrolyzing) activity
Cross-references: MetaCyc 6.3.5.7-RXN; KEGG R03905
Comment: Multi-step reaction: RHEA:15889 + RHEA:57908 + RHEA:57912
Rhea entry RHEA:17521. (part 2 of 2)
